Niacin
organism not stated, Comparative Toxicogenomics Database, MeSH D009525

Niacin results in increased activity of:
- HCAR2 (PMID 24767308)

Niacin results in increased activity of protein:
- HCAR2 (PMID 17430113)

Interactions in context:
- [Niacin results in increased activity of HCAR2 protein] which results in increased chemical synthesis of Dinoprostone (PMID 17430113)
- [Niacin results in increased activity of HCAR2 protein] which results in increased chemical synthesis of Prostaglandin D2 (PMID 17430113)
- [[Niacin results in increased activity of HCAR2 protein] which results in increased chemical synthesis of Prostaglandin D2] which results in increased chemical synthesis of 15-deoxyprostaglandin J2 (PMID 17430113)

Effects on cell and tissue processes:
- Niacin results in decreased lipid catabolic process, in Adipocytes (PMID 20655299, 24767308)
- Niacin results in increased oxidative phosphorylation (PMID 6232962)
- Niacin results in decreased regulation of blood pressure, in Blood Vessels (PMID 19054161)
- Niacin results in increased vasodilation, in Blood Vessels (PMID 19054161)
